Curated chemical-gene interactions, Comparative Toxicogenomics Database
Organism: Mus musculus

The compound results in decreased activity of protein:
- Ace2 (PMID 26767952)

Interactions in context:
- the compound inhibits the reaction [angiotensin I (1-7) inhibits the reaction [AGT protein results in increased expression of ACE mRNA]] (PMID 33007385)
- the compound inhibits the reaction [angiotensin I (1-7) inhibits the reaction [AGT protein results in increased expression of ACE protein]] (PMID 33007385)
- the compound promotes the reaction [Silicon Dioxide results in increased expression of ACE protein] (PMID 33007385)
- the compound inhibits the reaction [angiotensin I (1-7) inhibits the reaction [AGT protein results in decreased expression of ACE2 mRNA]] (PMID 33007385)
- the compound inhibits the reaction [angiotensin I (1-7) inhibits the reaction [AGT protein results in decreased expression of ACE2 protein]] (PMID 33007385)
- the compound promotes the reaction [Silicon Dioxide results in decreased expression of ACE2 mRNA] (PMID 33007385)
- the compound inhibits the reaction [angiotensin I (1-7) inhibits the reaction [AGT protein results in increased expression of ACTA2 protein]] (PMID 33007385)
- the compound promotes the reaction [Silicon Dioxide results in increased expression of ACTA2 protein] (PMID 33007385)
- the compound inhibits the reaction [angiotensin I (1-7) inhibits the reaction [AGT protein results in decreased abundance of angiotensin I (1-7)]] (PMID 33007385)
- the compound inhibits the reaction [angiotensin I (1-7) inhibits the reaction [AGT protein results in decreased expression of CDH1 protein]] (PMID 33007385)
- the compound inhibits the reaction [angiotensin I (1-7) inhibits the reaction [AGT protein results in decreased expression of MAS1 protein]] (PMID 33007385)
- the compound inhibits the reaction [angiotensin I (1-7) inhibits the reaction [AGT protein results in increased expression of AGTR1 protein]] (PMID 33007385)
- the compound inhibits the reaction [angiotensin I (1-7) inhibits the reaction [AGT protein results in increased expression of COL3A1 protein]] (PMID 33007385)
- the compound inhibits the reaction [angiotensin I (1-7) inhibits the reaction [AGT protein results in increased expression of VIM protein]] (PMID 33007385)
- the compound inhibits the reaction [lipoxin A4 inhibits the reaction [lipopolysaccharide, E coli O55-B5 results in decreased expression of AGT protein alternative form]] (PMID 29969931)
- [Silicon Dioxide co-treated with the compound] results in increased expression of AGT protein (PMID 33007385)
- the compound promotes the reaction [Silicon Dioxide results in increased expression of AGTR1 protein] (PMID 33007385)
- the compound promotes the reaction [Silicon Dioxide results in increased expression of COL3A1 protein] (PMID 33007385)
- the compound inhibits the reaction [angiotensin I (1-7) inhibits the reaction [Rotenone results in increased expression of CYBB mRNA]] (PMID 29665408)
- the compound inhibits the reaction [angiotensin I (1-7) inhibits the reaction [Rotenone results in increased expression of CYBB protein]] (PMID 29665408)
- the compound inhibits the reaction [lipoxin A4 promotes the reaction [lipopolysaccharide, E coli O55-B5 results in increased expression of IL10 protein]] (PMID 29969931)
- the compound inhibits the reaction [lipoxin A4 inhibits the reaction [lipopolysaccharide, E coli O55-B5 results in increased expression of IL1B protein]] (PMID 29969931)
- the compound promotes the reaction [Glucose results in increased secretion of INS1 protein] (PMID 28559246)
- the compound inhibits the reaction [KLKB1 gene mutant form results in decreased susceptibility to Rose Bengal] (PMID 25339356)
- the compound inhibits the reaction [KLKB1 gene mutant form results in increased abundance of 6-Ketoprostaglandin F1 alpha] (PMID 25339356)
- KLKB1 gene mutant form results in increased susceptibility to the compound (PMID 25339356)
- the compound inhibits the reaction [angiotensin I (1-7) promotes the reaction [Rotenone results in increased expression of MAS1 mRNA]] (PMID 29665408)
- the compound inhibits the reaction [angiotensin I (1-7) promotes the reaction [Rotenone results in increased expression of MAS1 protein]] (PMID 29665408)
- the compound inhibits the reaction [[lipoxin A4 co-treated with lipopolysaccharide, E coli O55-B5] results in increased expression of MAS1 mRNA] (PMID 29969931)
- the compound inhibits the reaction [lipoxin A4 inhibits the reaction [lipopolysaccharide, E coli O55-B5 results in decreased expression of MAS1 protein]] (PMID 29969931)
- MME protein results in increased cleavage of the compound (PMID 28559246)
- the compound inhibits the reaction [lipoxin A4 inhibits the reaction [lipopolysaccharide, E coli O55-B5 results in increased activity of MPO protein]] (PMID 29969931)
- the compound inhibits the reaction [angiotensin I (1-7) inhibits the reaction [Rotenone results in increased expression of NCF1 mRNA]] (PMID 29665408)
- the compound inhibits the reaction [angiotensin I (1-7) inhibits the reaction [Rotenone results in increased expression of NCF1 protein]] (PMID 29665408)
- the compound inhibits the reaction [lipoxin A4 inhibits the reaction [lipopolysaccharide, E coli O55-B5 results in increased degradation of NFKBIA protein]] (PMID 29969931)
- the compound inhibits the reaction [angiotensin I (1-7) inhibits the reaction [Rotenone results in increased expression of NOX1 mRNA]] (PMID 29665408)
- the compound inhibits the reaction [angiotensin I (1-7) inhibits the reaction [Rotenone results in increased expression of NOX1 protein]] (PMID 29665408)
- the compound inhibits the reaction [lipoxin A4 inhibits the reaction [lipopolysaccharide, E coli O55-B5 results in increased phosphorylation of and affects the localization of RELA protein]] (PMID 29969931)
- the compound inhibits the reaction [lipoxin A4 inhibits the reaction [lipopolysaccharide, E coli O55-B5 results in increased expression of TNF protein]] (PMID 29969931)
- the compound promotes the reaction [Silicon Dioxide results in increased expression of VIM protein] (PMID 33007385)

Effects on cell and tissue processes:
- the compound inhibits the reaction [angiotensin I (1-7) inhibits the reaction [AGT protein results in increased cellular metabolic process]], in Lung, Epithelial Cells, Cell Line (PMID 33007385)
- the compound inhibits the reaction [angiotensin I (1-7) inhibits the reaction [Rotenone affects glutathione metabolic process]], in Brain, Neurons, Cell Line (PMID 29665408)
- the compound inhibits the reaction [angiotensin I (1-7) inhibits the reaction [[Rotenone affects glutathione metabolic process] which results in decreased abundance of Glutathione]], in Brain, Neurons, Cell Line (PMID 29665408)
- the compound inhibits the reaction [lipoxin A4 inhibits the reaction [lipopolysaccharide, E coli O55-B5 results in increased leukocyte migration involved in inflammatory response]], in Lung (PMID 29969931)
- the compound inhibits the reaction [angiotensin I (1-7) inhibits the reaction [Rotenone results in increased negative regulation of cell population proliferation]], in Brain, Neurons, Cell Line (PMID 29665408)
- the compound inhibits the reaction [angiotensin I (1-7) inhibits the reaction [Rotenone results in increased negative regulation of superoxide dismutase activity]], in Brain, Neurons, Cell Line (PMID 29665408)
- the compound inhibits the reaction [angiotensin I (1-7) inhibits the reaction [Rotenone results in increased positive regulation of cell death]], in Brain, Neurons, Cell Line (PMID 29665408)
- the compound inhibits the reaction [angiotensin I (1-7) inhibits the reaction [Rotenone results in increased positive regulation of NAD(P)H oxidase activity]], in Brain, Neurons, Cell Line (PMID 29665408)
- the compound inhibits the reaction [angiotensin I (1-7) inhibits the reaction [Rotenone results in increased positive regulation of reactive oxygen species biosynthetic process]], in Brain, Neurons, Cell Line (PMID 29665408)
- the compound inhibits the reaction [lipoxin A4 inhibits the reaction [[lipopolysaccharide, E coli O55-B5 affects reactive oxygen species metabolic process] which results in increased abundance of Reactive Oxygen Species]], in Lung (PMID 29969931)

Compound: 7-Ala-angiotensin (1-7) (MeSH C092006)
